Pathway figure: TF mechanobiological regulation pathway
Paper: Mechanobiology of cancer-associated thrombosis: from molecular mechanisms to therapeutic innovation. Zilin Tonya Wang, et al. J Nanobiotechnology. 2026;24(NA). PMC13227722, F3
Text mining of the figure suggests these Homo sapiens genes: TF, PIEZO1, SRC, MTOR

Caption: TF mechanobiological regulation pathway. (a) Mechanical cues within the tumor microenvironment, including ECM stiffening, interstitial flow, and compression, activate mechanoreceptors such as integrins and PIEZO1 channels [36, 37]. Notably, the engagement of tissue factor (TF) with factor VIIa (FVIIa) facilitates the formation of a high-affinity complex that associates with activated integrins, anchoring the procoagulant machinery at the membrane and priming cells for thrombotic signaling [38]. (b) Mechanotransduction activates multiple intracellular cascades. Integrin-FAK-SRC signaling initiates Hippo-independent YAP/TAZ nuclear translocation, while FAK also stimulates PI3K/AKT/mTOR and MAPK/ERK pathways [39–45]. Concurrently, PIEZO1-mediated Ca²⁺ influx activates PKC and calcineurin, promoting NFAT dephosphorylation and nuclear translocation [46, 47]. Together, these pathways converge on the TF promoter, amplifying its transcription. (c) Newly synthesized TF is transported from the Golgi through vesicular trafficking pathways to the plasma membrane. A subset of TF is packaged into EVs, while others are inserted into the membrane surface for coagulation engagement [35, 38, 48]. (d) TF is surface-presented in an encrypted (non-coagulant) state. Mechanical and biochemical cues induce the exposure of phosphatidylserine (PS) and disruption of sphingomyelin, decrypting TF and enabling complex formation with FVIIa and FXa, thereby initiating extrinsic coagulation [49, 50]. Created with BioRender.com
